A KEGG ortholog group

Reactions catalysed:
  NADH + 2 Ferricytochrome b5 <=> NAD+ + 2 Ferrocytochrome b5 + H+ (R00100)

Pathways:
  O-Antigen nucleotide sugar biosynthesis (map00541)

Diseases:
  Methemoglobinemia (H00235)

Functional classification:
  Enzymes > 1. Oxidoreductases > 1.6  Acting on NADH or NADPH > 1.6.2  With a heme protein as acceptor > 1.6.2.2  this ortholog

The ortholog described above: cytochrome-b5 reductase
KEGG ortholog K00326
Symbol: CYB5R
EC: 1.6.2.2

Genes in model organisms:
  Homo sapiens (human): RIPPLY2-CYB5R4, CYB5R3, CYB5R4, CYB5R2, CYB5R1, CYB5R5
  Mus musculus (house mouse): Cyb5r3, Gm57850, Cyb5rl, Cyb5r4, Cyb5r2, Cyb5r1
  Drosophila melanogaster (fruit fly): CG11257, CG5946, X:complement(19192219..>19193448) CG7914
  Caenorhabditis elegans (nematode): T05H4.4, hpo-19, Y52B11A.3
  Saccharomyces cerevisiae (budding yeast): CBR1, MCR1, AIM33, PGA3
  Arabidopsis thaliana (thale cress): CBR, AT5G20080
  Rattus norvegicus (rat): Cyb5r4, Cyb5r3, Cyb5r1, Cyb5r2, Cyb5rl
  Danio rerio (zebrafish): cyb5r3, cyb5r1, cyb5r4, cyb5r2
  Schizosaccharomyces pombe (fission yeast): cbr1, cyc2
  Oryza sativa japonica (Japanese rice): 4327126, 4327480, 4339153

Cross-references:
  COG: COG0543
  GO: 0004128

References:
  Zhu H et al. Identification of a cytochrome b-type NAD(P)H oxidoreductase ubiquitously expressed in human cells. Proc Natl Acad Sci U S A 96:14742-7 (1999) doi:10.1073/pnas.96.26.14742
